Relations of Homo sapiens TERF1 in PhosphoSitePlus, through Pathway Commons

TERF1 has its phosphorylation controlled by AKT1 [PMID 19160102, 33690611]; ATM [PMID 11375976, 22266654, 26586433]; CDK1 [PMID 18625707, 20860994, 21712546, 21712819, 21983960, 23312004 and 5 more]; CSNK2A1 [PMID 18347021, 24415760]; NEK2 [PMID 28216227]; NEK7 [PMID 28216227]; PLK1 [PMID 18625707, 18669648, 22115753, 22424773, 22496350, 22617229].